MNXR111060: Gamma glutamyl gamma aminobutyric acid dehydrogenase

Reaction: NADH + 4-(gamma-L-glutamylamino)butanoate + 2 H(+) = 4-(gamma-L-glutamylamino)butanal + NAD(+) + H2O
Mass and charge balanced.
EC numbers: 1.2.1.-; 1.2.1.99 (4-(gamma-glutamylamino)butanal dehydrogenase)

The same reaction in each source database:
- BiGG GGGABADxr (Gamma glutamyl gamma aminobutyric acid dehydrogenase): Gamma-glutamyl-gamma aminobutyric acid + 2 H+ + Nicotinamide adenine dinucleotide - reduced = Gamma-glutamyl-gamma-butyraldehyde + H2O H2O + Nicotinamide adenine dinucleotide
- KEGG R07417 (4-(gamma-L-glutamylamino)butanal:NAD+ oxidoreductase): gamma-Glutamyl-gamma-aminobutyraldehyde + NAD+ + H2O <=> 4-(L-gamma-Glutamylamino)butanoate + NADH + H+
- Rhea 42340: 4-(gamma-L-glutamylamino)butanal + NAD(+) + H2O = 4-(gamma-L-glutamylamino)butanoate + NADH + 2 H(+)
- ModelSEED rxn05126 (R07417): H2O + NAD + gamma-glutamyl-gamma-butyraldehyde = NADH + 2 H+ + gamma-Glutamyl-GABA
- VMH GGGABARr: Water + Nicotinamide adenine dinucleotide + gamma-glutamyl-gamma-butyraldehyde => 2 h + Nicotinamide adenine dinucleotide - reduced + gamma-glutamyl-gamma aminobutyric acid
